# NOL3 (nucleolar protein 3)

Organism: Homo sapiens
Source: PhosphoSitePlus regulatory sites

Modified sites with a known effect (1):
- T149 phosphorylation: SEAVQSGtPEEPEPE | function: intracellular localization | process: apoptosis, inhibited | note: inhibits DOX-induced apoptosis | PMID 26172393

Protein type: Apoptosis; Nucleolus
UniProt: O60936
